Regulon: PdhR regulon
Species: Shewanella oneidensis MR-1
Database: RegPrecise 3
Biological process: Pyruvate metabolism
Effector: Pyruvate
Regulator family: GntR/Others
Regulator locus tag: SO0423
Regulog: PdhR - Shewanellaceae
Regulator type: Transcription factor
Regulation mode: repressor
Size: 9 genes in 4 operons
Method: comparative genomics reconstruction; positions are relative to the first gene's start codon

Regulated operons:
Operon aceB-aceA
  Sites: AAGTTGTCTGACAAATT at -306 (score 4.6); TGTTGGTCAGACCAATT at -214 (score 5.7)
  aceB (SO_1483): Malate synthase (EC 2.3.3.9)
  aceA (SO_1484): Isocitrate lyase (EC 4.1.3.1)
Operon pdhR-aceE-aceF-lpdA
  Sites: TAATGGTCTGACCCCTT at -175 (score 4.5); AATTGGTAAGACCAATT at -38 (score 6.4)
  pdhR (SO_0423): Transcriptional repressor for pyruvate dehydrogenase complex, GntR family
  aceE (SO_0424): Pyruvate dehydrogenase E1 component (EC 1.2.4.1)
  aceF (SO_0425): Dihydrolipoamide acetyltransferase component of pyruvate dehydrogenase complex (EC 2.3.1.12)
  lpdA (SO_0426): Dihydrolipoamide dehydrogenase of pyruvate dehydrogenase complex (EC 1.8.1.4) @ Dihydrolipoamide dehydrogenase (EC 1.8.1.4)
Operon pflB-pflA
  Site: AATTGGTCTTACCAATT at -247 (score 6.4)
  pflB (SO_2912): Pyruvate formate-lyase (EC 2.3.1.54)
  pflA (SO_2913): Pyruvate formate-lyase activating enzyme (EC 1.97.1.4)
Operon focA
  Site: AATTGGTATGACCAATT at -280 (score 6.4)
  focA (SO_2911): formate transporter
